Cisplatin (part 14 of 34)
Homo sapiens, Comparative Toxicogenomics Database, MeSH D002945

- [Cisplatin co-treated with jinfukang] results in increased expression of INSYN2A mRNA (PMID 27392435)
- [Cisplatin co-treated with jinfukang] results in decreased expression of INSYN2B mRNA (PMID 27392435)
- [Cisplatin co-treated with jinfukang] results in decreased expression of INTS6 mRNA (PMID 27392435)
- [Cisplatin co-treated with jinfukang] results in increased expression of IP6K3 mRNA (PMID 27392435)
- Cisplatin affects the reaction [Piroxicam results in decreased expression of IPO7 mRNA] (PMID 21858171)
- [Cisplatin co-treated with jinfukang] results in increased expression of IPP mRNA (PMID 27392435)
- [Cisplatin co-treated with jinfukang] results in increased expression of IPW mRNA (PMID 27392435)
- [Cisplatin co-treated with jinfukang] results in increased expression of IQANK1 mRNA (PMID 27392435)
- [Cisplatin co-treated with jinfukang] results in decreased expression of IQCJ-SCHIP1 mRNA (PMID 27392435)
- 1-cyclopropyl-4-(4-((5-methyl-3-(3-(4-(trifluoromethoxy)phenyl)-1,2,4-oxadiazol-5-yl)-1H-pyrazol-1-yl)methyl)pyridin-2-yl)piperazine inhibits the reaction [Cisplatin results in decreased expression of IREB2 protein] (PMID 33969609)
- [Cisplatin co-treated with jinfukang] results in increased expression of IRF5 mRNA (PMID 27392435)
- [Cisplatin co-treated with jinfukang] results in increased expression of IRGQ mRNA (PMID 27392435)
- IRS1 results in decreased susceptibility to Cisplatin (PMID 21849418)
- [Cisplatin co-treated with jinfukang] results in decreased expression of IRX3 mRNA (PMID 27392435)
- [Cisplatin co-treated with jinfukang] results in increased expression of ISCU mRNA (PMID 27392435)
- [Cisplatin co-treated with jinfukang] results in increased expression of ISG15 mRNA (PMID 27392435)
- [Cisplatin co-treated with jinfukang] results in decreased expression of ITGA1 mRNA (PMID 27392435)
- [Cisplatin results in decreased susceptibility to Cisplatin] which results in increased expression of ITGA1 mRNA (PMID 30871063)
- ITGA1 mRNA results in increased susceptibility to Cisplatin (PMID 25199881)
- [Cisplatin co-treated with jinfukang] results in decreased expression of ITGA11 mRNA (PMID 27392435)
- [Cisplatin co-treated with jinfukang] results in increased expression of ITGA2B mRNA (PMID 27392435)
- [Cisplatin co-treated with jinfukang] results in increased expression of ITGA6 mRNA (PMID 27392435)
- ITGAE protein results in increased susceptibility to Cisplatin (PMID 16734730)
- [Cisplatin co-treated with jinfukang] results in decreased expression of ITGAV mRNA (PMID 27392435)
- [ITGAV protein results in decreased expression of SLC31A1 protein] which results in decreased abundance of Cisplatin (PMID 25594011)
- ITGAV protein results in decreased uptake of and results in decreased susceptibility to Cisplatin (PMID 25594011)
- [Cisplatin co-treated with jinfukang] results in increased expression of ITGAX mRNA (PMID 27392435)
- ITGB1 protein affects the susceptibility to Cisplatin (PMID 21720550)
- ITGB1BP3 mRNA results in decreased susceptibility to Cisplatin (PMID 25199881)
- [Cisplatin results in decreased susceptibility to Cisplatin] which results in increased expression of ITGB3 mRNA (PMID 30871063)
- [Cisplatin co-treated with jinfukang] results in increased expression of ITGB4 mRNA (PMID 27392435)
- [Cisplatin co-treated with jinfukang] results in decreased expression of ITGB6 mRNA (PMID 27392435)
- [Cisplatin co-treated with jinfukang] results in increased expression of ITIH5 mRNA (PMID 27392435)
- Cisplatin promotes the reaction [jinfukang results in increased expression of ITM2B mRNA] (PMID 27392435)
- jinfukang promotes the reaction [Cisplatin results in increased expression of ITM2B mRNA] (PMID 27392435)
- ITPA protein affects the susceptibility to Cisplatin (PMID 16217747)
- [Cisplatin co-treated with jinfukang] results in increased expression of ITPKC mRNA (PMID 27392435)
- [Cisplatin co-treated with jinfukang] results in decreased expression of ITPR2 mRNA (PMID 27392435)
- [Cisplatin co-treated with jinfukang] results in increased expression of IZUMO4 mRNA (PMID 27392435)
- [Cisplatin co-treated with jinfukang] results in decreased expression of JADE1 mRNA (PMID 27392435)
- [Cisplatin co-treated with jinfukang] results in increased expression of JAG2 mRNA (PMID 27392435)
- [Piroxicam co-treated with Cisplatin] results in decreased expression of JAG2 mRNA (PMID 21858171)
- [Cisplatin co-treated with jinfukang] results in decreased expression of JAZF1 mRNA (PMID 27392435)
- [Cisplatin co-treated with jinfukang] results in increased expression of JCAD mRNA (PMID 27392435)
- [Cisplatin co-treated with jinfukang] results in decreased expression of JMJD1C mRNA (PMID 27392435)
- [Cisplatin co-treated with jinfukang] results in increased expression of JMJD1C-AS1 mRNA (PMID 27392435)
- [Cisplatin co-treated with jinfukang] results in increased expression of JMJD4 mRNA (PMID 27392435)
- [Cisplatin co-treated with jinfukang] results in increased expression of JMJD7 mRNA (PMID 27392435)
- [Cisplatin co-treated with jinfukang] results in decreased expression of JMJD7-PLA2G4B mRNA (PMID 27392435)
- [Cisplatin co-treated with jinfukang] results in decreased expression of JPH2 mRNA (PMID 27392435)
- [Cisplatin co-treated with jinfukang] results in decreased expression of JPH3 mRNA (PMID 27392435)
- [Cisplatin co-treated with jinfukang] results in decreased expression of JPT1 mRNA (PMID 27392435)
- [Cisplatin co-treated with jinfukang] results in increased expression of JRK mRNA (PMID 27392435)
- 4-(4-fluorophenyl)-2-(4-hydroxyphenyl)-5-(4-pyridyl)imidazole inhibits the reaction [Cisplatin results in increased phosphorylation of JUN protein] (PMID 12663670)
- [Cisplatin co-treated with jinfukang] results in decreased expression of JUN mRNA (PMID 27392435)
- Cisplatin promotes the reaction [jinfukang results in decreased expression of JUN mRNA] (PMID 27392435)
- Folic Acid affects the reaction [Cisplatin affects the expression of JUN mRNA] (PMID 16898872)
- jinfukang promotes the reaction [Cisplatin results in decreased expression of JUN mRNA] (PMID 27392435)
- Nicotine inhibits the reaction [Cisplatin results in increased expression of JUN mRNA] (PMID 11592233)
- pyrazolanthrone inhibits the reaction [Cisplatin results in increased phosphorylation of JUN protein] (PMID 12663670)
- [Cisplatin co-treated with jinfukang] results in decreased expression of JUNB mRNA (PMID 27392435)
- Cisplatin promotes the reaction [jinfukang results in decreased expression of JUNB mRNA] (PMID 27392435)
- jinfukang promotes the reaction [Cisplatin results in decreased expression of JUNB mRNA] (PMID 27392435)
- [Cisplatin co-treated with jinfukang] results in increased expression of JUP mRNA (PMID 27392435)
- [Cisplatin co-treated with jinfukang] results in decreased expression of KAAG1 mRNA (PMID 27392435)
- [Cisplatin co-treated with jinfukang] results in decreased expression of KALRN mRNA (PMID 27392435)
- [Cisplatin co-treated with jinfukang] results in increased expression of KANK3 mRNA (PMID 27392435)
- [Cisplatin co-treated with jinfukang] results in increased expression of KANSL1-AS1 mRNA (PMID 27392435)
- [Cisplatin co-treated with jinfukang] results in increased expression of KAT14 mRNA (PMID 27392435)
- [Cisplatin co-treated with jinfukang] results in increased expression of KAT2A mRNA (PMID 27392435)
- [Cisplatin co-treated with jinfukang] results in decreased expression of KAT2B mRNA (PMID 27392435)
- [Cisplatin co-treated with jinfukang] results in increased expression of KBTBD7 mRNA (PMID 27392435)
- [Cisplatin co-treated with jinfukang] results in decreased expression of KBTBD8 mRNA (PMID 27392435)
- KCNA5 protein results in increased susceptibility to Cisplatin (PMID 17428690)
- [Cisplatin co-treated with jinfukang] results in increased expression of KCNA7 mRNA (PMID 27392435)
- [Cisplatin co-treated with Panobinostat] affects the expression of KCNA7 mRNA (PMID 21791302)
- [Cisplatin co-treated with jinfukang] results in increased expression of KCNAB2 mRNA (PMID 27392435)
- [Cisplatin co-treated with jinfukang] results in increased expression of KCNB1 mRNA (PMID 27392435)
- [Cisplatin co-treated with jinfukang] results in increased expression of KCNC4 mRNA (PMID 27392435)
- [Cisplatin co-treated with jinfukang] results in decreased expression of KCND1 mRNA (PMID 27392435)
- [Cisplatin co-treated with jinfukang] results in decreased expression of KCNG1 mRNA (PMID 27392435)
- [Cisplatin co-treated with jinfukang] results in decreased expression of KCNH1 mRNA (PMID 27392435)
- KCNH2 results in increased susceptibility to Cisplatin (PMID 22020779)
- [Cisplatin co-treated with jinfukang] results in decreased expression of KCNH3 mRNA (PMID 27392435)
- [Cisplatin co-treated with jinfukang] results in increased expression of KCNJ11 mRNA (PMID 27392435)
- [Cisplatin co-treated with jinfukang] results in decreased expression of KCNJ14 mRNA (PMID 27392435)
- [Cisplatin co-treated with jinfukang] results in decreased expression of KCNJ6 mRNA (PMID 27392435)
- KCNK1 protein affects the susceptibility to Cisplatin (PMID 16217747)
- Cisplatin promotes the reaction [jinfukang results in decreased expression of KCNMA1 mRNA] (PMID 27392435)
- jinfukang promotes the reaction [Cisplatin results in decreased expression of KCNMA1 mRNA] (PMID 27392435)
- [Piroxicam co-treated with Cisplatin] results in increased expression of KCNMA1 mRNA (PMID 21858171)
- [Cisplatin co-treated with Panobinostat] affects the expression of KCNMB4 mRNA (PMID 21791302)
- [Cisplatin co-treated with jinfukang] results in increased expression of KCNN4 mRNA (PMID 27392435)
- [Cisplatin co-treated with jinfukang] results in decreased expression of KCNQ3 mRNA (PMID 27392435)
- [Cisplatin co-treated with jinfukang] results in increased expression of KCP mRNA (PMID 27392435)
- [Cisplatin co-treated with jinfukang] results in increased expression of KCTD17 mRNA (PMID 27392435)
- [Cisplatin co-treated with jinfukang] results in increased expression of KCTD7 mRNA (PMID 27392435)
- [Cisplatin co-treated with jinfukang] results in decreased expression of KDM3A mRNA (PMID 27392435)
- [Cisplatin co-treated with jinfukang] results in increased expression of KDM4B mRNA (PMID 27392435)
- [Cisplatin co-treated with jinfukang] results in decreased expression of KDM4C mRNA (PMID 27392435)
- [Cisplatin co-treated with jinfukang] results in decreased expression of KDM6B mRNA (PMID 27392435)
- [Cisplatin co-treated with jinfukang] results in increased expression of KDM7A-DT mRNA (PMID 27392435)
- [Cisplatin co-treated with jinfukang] results in increased expression of KEAP1 mRNA (PMID 27392435)
- [KEAP1 protein results in decreased stability of NFE2L2 protein] which results in increased susceptibility to Cisplatin (PMID 20530669)
- KEAP1 protein results in increased susceptibility to Cisplatin (PMID 25841332)
- [Ropivacaine results in increased susceptibility to Cisplatin] which results in increased expression of KEAP1 protein (PMID 39053794)
- SIRT1 protein affects the reaction [[Ropivacaine results in increased susceptibility to Cisplatin] which results in increased expression of KEAP1 protein] (PMID 39053794)
- [Cisplatin co-treated with jinfukang] results in decreased expression of KHDC4 mRNA (PMID 27392435)
- [Cisplatin co-treated with jinfukang] results in increased expression of KHK mRNA (PMID 27392435)
- [Cisplatin co-treated with jinfukang] results in increased expression of KIAA0319 mRNA (PMID 27392435)
- [Cisplatin co-treated with jinfukang] results in decreased expression of KIAA0825 mRNA (PMID 27392435)
- [Cisplatin co-treated with jinfukang] results in decreased expression of KIAA1549L mRNA (PMID 27392435)
- Cisplatin affects the reaction [Piroxicam results in decreased expression of KIF11 mRNA] (PMID 21858171)
- Cisplatin promotes the reaction [Piroxicam results in decreased expression of KIF14 mRNA] (PMID 21858171)
- [Cisplatin co-treated with jinfukang] results in decreased expression of KIF18A mRNA (PMID 27392435)
- [Cisplatin co-treated with jinfukang] results in increased expression of KIF20A mRNA (PMID 27392435)
- Cisplatin inhibits the reaction [Piroxicam results in decreased expression of KIF20A mRNA] (PMID 21858171)
- [Cisplatin co-treated with jinfukang] results in decreased expression of KIF23 mRNA (PMID 27392435)
- [Cisplatin co-treated with jinfukang] results in decreased expression of KIF2C mRNA (PMID 27392435)
- [Piroxicam co-treated with Cisplatin] results in increased expression of KIF4A mRNA (PMID 21858171)
- [Cisplatin co-treated with Panobinostat] affects the expression of KIF5C mRNA (PMID 21791302)
- [Cisplatin co-treated with jinfukang] results in decreased expression of KIFAP3 mRNA (PMID 27392435)
- [Cisplatin co-treated with jinfukang] results in decreased expression of KIRREL3 mRNA (PMID 27392435)
- KISS1 mRNA results in increased susceptibility to Cisplatin (PMID 21383688)
- [Cisplatin co-treated with Paclitaxel] results in increased expression of KIT mRNA (PMID 20705681)
- [Cisplatin co-treated with Paclitaxel] results in increased expression of KIT protein (PMID 20705681)
- [Cisplatin results in decreased susceptibility to Cisplatin] which results in increased expression of KIT protein (PMID 21342274)
- [Cisplatin co-treated with jinfukang] results in increased expression of KITLG mRNA (PMID 27392435)
- Cisplatin promotes the reaction [jinfukang results in decreased expression of KLF10 mRNA] (PMID 27392435)
- jinfukang promotes the reaction [Cisplatin results in decreased expression of KLF10 mRNA] (PMID 27392435)
- [Cisplatin co-treated with jinfukang] results in decreased expression of KLF12 mRNA (PMID 27392435)
- [Cisplatin co-treated with jinfukang] results in decreased expression of KLF2 mRNA (PMID 27392435)
- KLF2 protein affects the susceptibility to Cisplatin (PMID 16217747)
- Buthionine Sulfoximine inhibits the reaction [KLF4 results in decreased susceptibility to Cisplatin] (PMID 21833590)
- [Cisplatin co-treated with jinfukang] results in decreased expression of KLF4 mRNA (PMID 27392435)
- KLF4 results in decreased susceptibility to Cisplatin (PMID 21833590)
- [Piroxicam co-treated with Cisplatin] results in increased expression of KLF4 mRNA (PMID 21858171)
- [Cisplatin co-treated with jinfukang] results in decreased expression of KLF6 mRNA (PMID 27392435)
- [Cisplatin co-treated with jinfukang] results in decreased expression of KLF7 mRNA (PMID 27392435)
- [Cisplatin co-treated with jinfukang] results in increased expression of KLHDC2 mRNA (PMID 27392435)
- [Cisplatin co-treated with jinfukang] results in increased expression of KLHDC9 mRNA (PMID 27392435)
- [Cisplatin co-treated with jinfukang] results in increased expression of KLHL12 mRNA (PMID 27392435)
- [Piroxicam co-treated with Cisplatin] results in decreased expression of KLHL21 mRNA (PMID 21858171)
- [Cisplatin co-treated with jinfukang] results in decreased expression of KLHL29 mRNA (PMID 27392435)
- [Cisplatin co-treated with jinfukang] results in increased expression of KLHL30 mRNA (PMID 27392435)
- [Cisplatin co-treated with jinfukang] results in decreased expression of KLHL4 mRNA (PMID 27392435)
- [Cisplatin co-treated with jinfukang] results in increased expression of KLHL7-DT mRNA (PMID 27392435)
- KLK1 protein affects the susceptibility to Cisplatin (PMID 16217747)
- [Cisplatin co-treated with Panobinostat] affects the expression of KLK10 mRNA (PMID 21791302)
- KLK10 protein affects the susceptibility to Cisplatin (PMID 16217747)
- KLK11 protein affects the susceptibility to Cisplatin (PMID 16217747)
- KLK12 protein affects the susceptibility to Cisplatin (PMID 16217747)
- KLK15 protein affects the susceptibility to Cisplatin (PMID 16217747)
- KLK2 protein affects the susceptibility to Cisplatin (PMID 16217747)
- KLK3 protein affects the susceptibility to Cisplatin (PMID 16217747)
- KLK4 protein affects the susceptibility to Cisplatin (PMID 16217747)
- KLK5 protein affects the susceptibility to Cisplatin (PMID 16217747)
- KLK6 protein affects the susceptibility to Cisplatin (PMID 16217747)
- KLK7 protein affects the susceptibility to Cisplatin (PMID 16217747)
- [Cisplatin co-treated with Panobinostat] affects the expression of KLK8 mRNA (PMID 21791302)
- KLK8 protein affects the susceptibility to Cisplatin (PMID 16217747)
- KLK9 protein affects the susceptibility to Cisplatin (PMID 16217747)
- [Cisplatin co-treated with jinfukang] results in increased expression of KLLN mRNA (PMID 27392435)
- [Cisplatin co-treated with jinfukang] results in decreased expression of KLRC3 mRNA (PMID 27392435)
- [Cisplatin results in decreased susceptibility to Cisplatin] which results in increased expression of KLRC3 mRNA (PMID 30871063)
- [Cisplatin co-treated with jinfukang] results in increased expression of KLRG2 mRNA (PMID 27392435)
- KMT2A protein affects the susceptibility to Cisplatin (PMID 16217747)
- [Cisplatin co-treated with jinfukang] results in decreased expression of KMT2C mRNA (PMID 27392435)
- Cisplatin affects the reaction [Piroxicam results in decreased expression of KPNA2 mRNA] (PMID 21858171)
- Cisplatin affects the reaction [Piroxicam results in decreased expression of KPNB1 mRNA] (PMID 21858171)
- [Cisplatin co-treated with jinfukang] results in increased expression of KRABD2 mRNA (PMID 27392435)
- [Cisplatin co-treated with jinfukang] results in increased expression of KRABD3 mRNA (PMID 27392435)
- [Cisplatin co-treated with jinfukang] results in decreased expression of KRAS mRNA (PMID 27392435)
- [Cisplatin co-treated with jinfukang] results in increased expression of KREMEN2 mRNA (PMID 27392435)
- [Cisplatin co-treated with jinfukang] results in increased expression of KRT15 mRNA (PMID 27392435)
- KRT17 protein affects the susceptibility to Cisplatin (PMID 16217747)
- [Cisplatin co-treated with jinfukang] results in increased expression of KRT19 mRNA (PMID 27392435)
- KRT23 mRNA results in increased susceptibility to Cisplatin (PMID 25199881)
- [Cisplatin co-treated with jinfukang] results in increased expression of KRT4 mRNA (PMID 27392435)
- [Cisplatin co-treated with jinfukang] results in decreased expression of KRT7 mRNA (PMID 27392435)
- [Cisplatin co-treated with jinfukang] results in decreased expression of KRT80 mRNA (PMID 27392435)
- [Cisplatin co-treated with jinfukang] results in decreased expression of KRT81 mRNA (PMID 27392435)
- [Cisplatin co-treated with jinfukang] results in decreased expression of KRT83 mRNA (PMID 27392435)
- [Cisplatin co-treated with jinfukang] results in decreased expression of KRT85 mRNA (PMID 27392435)
- [Cisplatin co-treated with jinfukang] results in decreased expression of KRT86 mRNA (PMID 27392435)
- [Cisplatin co-treated with jinfukang] results in decreased expression of KRTAP5-1 mRNA (PMID 27392435)
- [Cisplatin co-treated with jinfukang] results in decreased expression of KSR2 mRNA (PMID 27392435)
- [Cisplatin co-treated with jinfukang] results in increased expression of KTN1-AS1 mRNA (PMID 27392435)
- [Cisplatin co-treated with jinfukang] results in increased expression of KYAT1 mRNA (PMID 27392435)
- [Cisplatin co-treated with jinfukang] results in decreased expression of L1CAM mRNA (PMID 27392435)
- L1CAM affects the susceptibility to Cisplatin (PMID 21097529)
- [Cisplatin co-treated with jinfukang] results in increased expression of L3MBTL1 mRNA (PMID 27392435)
- [Cisplatin co-treated with jinfukang] results in increased expression of LACC1 mRNA (PMID 27392435)
- LAMA2 mRNA results in increased susceptibility to Cisplatin (PMID 25199881)
- Cisplatin inhibits the reaction [Piroxicam results in decreased expression of LAMC1 mRNA] (PMID 21858171)
- [Cisplatin co-treated with jinfukang] results in decreased expression of LAMC2 mRNA (PMID 27392435)
- [Cisplatin co-treated with jinfukang] results in increased expression of LAMC3 mRNA (PMID 27392435)
- [Cisplatin co-treated with jinfukang] results in increased expression of LAMP3 mRNA (PMID 27392435)
- [Cisplatin co-treated with jinfukang] results in increased expression of LAMTOR2 mRNA (PMID 27392435)
- [Cisplatin co-treated with Quercetin] results in increased expression of LAMTOR3 mRNA (PMID 27514524)
- [Cisplatin co-treated with jinfukang] results in increased expression of LAMTOR4 mRNA (PMID 27392435)
- LANCL1 protein affects the susceptibility to Cisplatin (PMID 16217747)
- [Cisplatin co-treated with jinfukang] results in decreased expression of LANCL2 mRNA (PMID 27392435)
- LAPTM4B protein affects the susceptibility to Cisplatin (PMID 16217747)
- [Cisplatin co-treated with jinfukang] results in decreased expression of LARGE1 mRNA (PMID 27392435)
- [Cisplatin co-treated with jinfukang] results in decreased expression of LARP1B mRNA (PMID 27392435)
- [Cisplatin co-treated with jinfukang] results in increased expression of LAT mRNA (PMID 27392435)
- [Cisplatin co-treated with jinfukang] results in decreased expression of LATS2 mRNA (PMID 27392435)
- [Cisplatin co-treated with jinfukang] results in decreased expression of LBH mRNA (PMID 27392435)
- Cisplatin affects the reaction [Piroxicam results in increased expression of LBR mRNA] (PMID 21858171)
- [Cisplatin co-treated with jinfukang] results in increased expression of LCE1B mRNA (PMID 27392435)
- [Cisplatin co-treated with jinfukang] results in increased expression of LCE1E mRNA (PMID 27392435)
- [Cisplatin co-treated with jinfukang] results in increased expression of LCE1F mRNA (PMID 27392435)
- [Cisplatin co-treated with jinfukang] results in decreased expression of LCLAT1 mRNA (PMID 27392435)
- [Cisplatin co-treated with jinfukang] results in increased expression of LCN2 mRNA (PMID 27392435)
- Inositol inhibits the reaction [Cisplatin results in increased expression of LCN2 protein] (PMID 37863467)
- [Cisplatin co-treated with jinfukang] results in decreased expression of LCORL mRNA (PMID 27392435)
- [Cisplatin co-treated with jinfukang] results in increased expression of LDB1 mRNA (PMID 27392435)
- [Cisplatin co-treated with jinfukang] results in increased expression of LDHD mRNA (PMID 27392435)
- [Cisplatin co-treated with jinfukang] results in increased expression of LDLR mRNA (PMID 27392435)
- Cisplatin inhibits the reaction [Piroxicam results in decreased expression of LDLR mRNA] (PMID 21858171)
- [Cisplatin co-treated with jinfukang] results in increased expression of LDLRAP1 mRNA (PMID 27392435)
- [Cisplatin co-treated with jinfukang] results in decreased expression of LEAP2 mRNA (PMID 27392435)
- [Cisplatin co-treated with jinfukang] results in decreased expression of LEPR mRNA (PMID 27392435)
- [Cisplatin co-treated with jinfukang] results in increased expression of LFNG mRNA (PMID 27392435)
- 3-methyladenine inhibits the reaction [LGALS1 protein results in decreased susceptibility to Cisplatin] (PMID 30365942)
- LGALS1 protein affects the reaction [Cisplatin results in decreased expression of SQSTM1 protein] (PMID 30365942)
- LGALS1 protein affects the reaction [Cisplatin results in increased expression of MAP1LC3B protein modified form] (PMID 30365942)
- LGALS1 protein results in decreased susceptibility to Cisplatin (PMID 30365942)
- 4-benzyl-2-methyl-1,2,4-thiadiazolidine-3,5-dione inhibits the reaction [Cisplatin results in increased expression of LGALS3 protein] (PMID 21821001)
- LGALS3 inhibits the reaction [Cisplatin results in increased degradation of MCL1 protein] (PMID 21821001)
- LGALS3 protein mutant form results in decreased susceptibility to Cisplatin (PMID 21750908)
- LGALS3 results in decreased susceptibility to Cisplatin (PMID 21821001)
- [Cisplatin co-treated with jinfukang] results in increased expression of LGALS3BP mRNA (PMID 27392435)
- [Piroxicam co-treated with Cisplatin] results in decreased expression of LGALS3BP mRNA (PMID 21858171)
- [Cisplatin co-treated with jinfukang] results in increased expression of LGMN mRNA (PMID 27392435)
- [Cisplatin co-treated with jinfukang] results in increased expression of LGR4 mRNA (PMID 27392435)
- [Cisplatin co-treated with jinfukang] results in decreased expression of LHB mRNA (PMID 27392435)
- LHB protein results in decreased susceptibility to Cisplatin (PMID 21074309)
- [Cisplatin co-treated with jinfukang] results in decreased expression of LHFPL6 mRNA (PMID 27392435)
- [Cisplatin co-treated with jinfukang] results in increased expression of LHX3 mRNA (PMID 27392435)
- [Cisplatin co-treated with jinfukang] results in decreased expression of LHX8 mRNA (PMID 27392435)
- [Cisplatin co-treated with jinfukang] results in decreased expression of LIF mRNA (PMID 27392435)
- [Cisplatin co-treated with Paclitaxel] results in decreased expression of LIFR mRNA (PMID 20705681)
- [Cisplatin co-treated with jinfukang] results in increased expression of LIG1 mRNA (PMID 27392435)
- LIMCH1 protein affects the susceptibility to Cisplatin (PMID 16217747)
- [Cisplatin co-treated with jinfukang] results in increased expression of LIMD2 mRNA (PMID 27392435)
- [Cisplatin co-treated with jinfukang] results in decreased expression of LIMS1 mRNA (PMID 27392435)
- [Cisplatin co-treated with jinfukang] results in decreased expression of LIMS2 mRNA (PMID 27392435)
- [Cisplatin co-treated with jinfukang] results in decreased expression of LIN37 mRNA (PMID 27392435)
- LINC00173 results in increased susceptibility to Cisplatin (PMID 35135009)
- [Cisplatin co-treated with jinfukang] results in decreased expression of LINC00304 mRNA (PMID 27392435)
- [Cisplatin co-treated with jinfukang] results in decreased expression of LINC00312 mRNA (PMID 27392435)
- [Cisplatin co-treated with jinfukang] results in increased expression of LINC00313 mRNA (PMID 27392435)
- [Cisplatin co-treated with jinfukang] results in increased expression of LINC00324 mRNA (PMID 27392435)
- [Cisplatin co-treated with jinfukang] results in decreased expression of LINC00473 mRNA (PMID 27392435)
- [Cisplatin co-treated with jinfukang] results in increased expression of LINC00482 mRNA (PMID 27392435)
- [Cisplatin co-treated with jinfukang] results in increased expression of LINC00511 mRNA (PMID 27392435)
- LINC00511 affects the susceptibility to Cisplatin (PMID 35363093)
- [LINC00511 affects the susceptibility to Cisplatin] which affects the expression of MIR625 mRNA (PMID 35363093)
- [Cisplatin co-treated with jinfukang] results in decreased expression of LINC00602 mRNA (PMID 27392435)
- [Cisplatin co-treated with jinfukang] results in decreased expression of LINC00622 mRNA (PMID 27392435)
- [Cisplatin co-treated with jinfukang] results in decreased expression of LINC00641 mRNA (PMID 27392435)
- [Cisplatin co-treated with jinfukang] results in increased expression of LINC00663 mRNA (PMID 27392435)
- LINC00852 mRNA results in decreased susceptibility to Cisplatin (PMID 35088190)
- [Cisplatin co-treated with jinfukang] results in increased expression of LINC00858 mRNA (PMID 27392435)
- [Cisplatin co-treated with jinfukang] results in decreased expression of LINC00862 mRNA (PMID 27392435)
- [Cisplatin co-treated with jinfukang] results in decreased expression of LINC00869 mRNA (PMID 27392435)
- [Cisplatin co-treated with jinfukang] results in decreased expression of LINC00941 mRNA (PMID 27392435)
- [Cisplatin co-treated with jinfukang] results in decreased expression of LINC00964 mRNA (PMID 27392435)
- [Cisplatin co-treated with jinfukang] results in increased expression of LINC01003 mRNA (PMID 27392435)
- [Cisplatin co-treated with jinfukang] results in increased expression of LINC01011 mRNA (PMID 27392435)
- [Cisplatin co-treated with jinfukang] results in increased expression of LINC01089 mRNA (PMID 27392435)
- [Cisplatin co-treated with jinfukang] results in decreased expression of LINC01094 mRNA (PMID 27392435)
- [Cisplatin co-treated with jinfukang] results in increased expression of LINC01133 mRNA (PMID 27392435)
- [Cisplatin co-treated with jinfukang] results in increased expression of LINC01164 mRNA (PMID 27392435)
- [Cisplatin co-treated with jinfukang] results in decreased expression of LINC01239 mRNA (PMID 27392435)
- [Cisplatin co-treated with jinfukang] results in increased expression of LINC01270 mRNA (PMID 27392435)
- [Cisplatin co-treated with jinfukang] results in decreased expression of LINC01341 mRNA (PMID 27392435)
- [Cisplatin co-treated with jinfukang] results in increased expression of LINC01588 mRNA (PMID 27392435)
- [Cisplatin co-treated with jinfukang] results in decreased expression of LINC02693 mRNA (PMID 27392435)
- [Cisplatin co-treated with jinfukang] results in decreased expression of LINC02901 mRNA (PMID 27392435)
- [Cisplatin co-treated with jinfukang] results in decreased expression of LINC-PINT mRNA (PMID 27392435)
- [Cisplatin co-treated with Panobinostat] affects the expression of LINCR mRNA (PMID 21791302)
- [Cisplatin co-treated with jinfukang] results in increased expression of LIPA mRNA (PMID 27392435)
- [Cisplatin co-treated with jinfukang] results in increased expression of LIPE mRNA (PMID 27392435)
- [Cisplatin co-treated with jinfukang] results in increased expression of LIPT2 mRNA (PMID 27392435)
- [Cisplatin co-treated with jinfukang] results in increased expression of LKAAEAR1 mRNA (PMID 27392435)
- [Cisplatin co-treated with jinfukang] results in increased expression of LLGL1 mRNA (PMID 27392435)
- [Cisplatin co-treated with jinfukang] results in decreased expression of LMAN2L mRNA (PMID 27392435)
- [Cisplatin co-treated with jinfukang] results in decreased expression of LMCD1 mRNA (PMID 27392435)
- [Cisplatin co-treated with jinfukang] results in increased expression of LMNTD2 mRNA (PMID 27392435)
- Cisplatin promotes the reaction [jinfukang results in decreased expression of LMO1 mRNA] (PMID 27392435)
- jinfukang promotes the reaction [Cisplatin results in decreased expression of LMO1 mRNA] (PMID 27392435)
- [Cisplatin co-treated with jinfukang] results in increased expression of LMO7 mRNA (PMID 27392435)
